Ferroptosis and Its Role in Chronic Diseases
Ferroptosis and Its Role in Chronic Diseases. Wenli Hu, et al. Cells. 2022 Jul;11(13):2040. PMC9265893, F1

Ferroptosis regulatory pathways. Ferroptosis regulatory pathways can be roughly classified into three types: The first involve iron metabolism, including the nuclear receptor coactivator 4 (NCOA4) regulation of ferritin degradation, and the Nrf2-HO-1 pathway, which affects iron. The second is the GSH/GPX4 pathway, including system Xc- inhibition, the transsulfuration pathway, mevalonate pathway (MVA pathway), glutamine pathway, and p53. The third type is that of lipid metabolism, including ACSL4, P53/SAT1/ALOX15, TPD52, and lipophagy, which are related to lipid regulation and ferroptosis, as well as the FSP1-CoQ10-NAD(P)H pathway synergies with GPX4 and GSH, which reduce phospholipid peroxidation and ferroptosis. In addition, endoplasmic reticulum (ER) stress facilitates ferroptosis via ATF4-induced CHAC 1 expression.

Candidate Homo sapiens genes, from OCR of the figure and alias matching: TF, STEAP3, NCOA4, SLC7A11, SLC3A2, GPX4, ATF4, ALOX15, DPP4, TPD52, ADA, ACSL4
